Pathway: pyridoxal 5'-phosphate salvage
Organism: Salmonella choleraesuis (strain SC-B67)

Class: Cofactor metabolism

Sub-pathway: pyridoxal 5'-phosphate from pyridoxal
Step 1 of 1: Pyridoxine/pyridoxal/pyridoxamine kinase, gene pdxK (SCH_2433), UniProt Q57LS3, EC 2.7.1.35
  pyridoxal + ATP = pyridoxal 5'-phosphate + ADP + H(+) [RHEA:10224]
  pyridoxine + ATP = pyridoxine 5'-phosphate + ADP + H(+) [RHEA:25108]
  pyridoxamine + ATP = pyridoxamine 5'-phosphate + ADP + H(+) [RHEA:25104]
  Cofactors: Mg(2+)
  Function: B6-vitamer kinase involved in the salvage pathway of pyridoxal 5'-phosphate (PLP). Catalyzes the phosphorylation of pyridoxine (PN), pyridoxal (PL), and pyridoxamine (PM), forming their respective 5'-phosphorylated esters, i.e. PNP, PLP and PMP.
  Evidence for the pathway: by sequence model
Step 1 of 1: Pyridoxal kinase PdxY, gene pdxY (SCH_1468), UniProt Q57PI7, EC 2.7.1.35
  pyridoxal + ATP = pyridoxal 5'-phosphate + ADP + H(+) [RHEA:10224]
  Cofactors: Mg(2+)
  Function: Pyridoxal kinase involved in the salvage pathway of pyridoxal 5'-phosphate (PLP). Catalyzes the phosphorylation of pyridoxal to PLP.
  Evidence for the pathway: by sequence model

Sub-pathway: pyridoxamine 5'-phosphate from pyridoxamine
Step 1 of 1: Pyridoxine/pyridoxal/pyridoxamine kinase, gene pdxK (SCH_2433), UniProt Q57LS3, EC 2.7.1.35
  pyridoxal + ATP = pyridoxal 5'-phosphate + ADP + H(+) [RHEA:10224]
  pyridoxine + ATP = pyridoxine 5'-phosphate + ADP + H(+) [RHEA:25108]
  pyridoxamine + ATP = pyridoxamine 5'-phosphate + ADP + H(+) [RHEA:25104]
  Cofactors: Mg(2+)
  Function: B6-vitamer kinase involved in the salvage pathway of pyridoxal 5'-phosphate (PLP). Catalyzes the phosphorylation of pyridoxine (PN), pyridoxal (PL), and pyridoxamine (PM), forming their respective 5'-phosphorylated esters, i.e. PNP, PLP and PMP.
  Evidence for the pathway: by sequence model

Sub-pathway: pyridoxal 5'-phosphate from pyridoxamine 5'-phosphate
Step 1 of 1: Pyridoxine/pyridoxamine 5'-phosphate oxidase, gene pdxH (SCH_1466), UniProt Q57PI9, EC 1.4.3.5
  pyridoxamine 5'-phosphate + O2 + H2O = pyridoxal 5'-phosphate + H2O2 + NH4(+) [RHEA:15817]
  pyridoxine 5'-phosphate + O2 = pyridoxal 5'-phosphate + H2O2 [RHEA:15149]
  Cofactors: FMN
  Function: Catalyzes the oxidation of either pyridoxine 5'-phosphate (PNP) or pyridoxamine 5'-phosphate (PMP) into pyridoxal 5'-phosphate (PLP).
  Evidence for the pathway: by sequence model

Sub-pathway: pyridoxine 5'-phosphate from pyridoxine
Step 1 of 1: Pyridoxine/pyridoxal/pyridoxamine kinase, gene pdxK (SCH_2433), UniProt Q57LS3, EC 2.7.1.35
  pyridoxal + ATP = pyridoxal 5'-phosphate + ADP + H(+) [RHEA:10224]
  pyridoxine + ATP = pyridoxine 5'-phosphate + ADP + H(+) [RHEA:25108]
  pyridoxamine + ATP = pyridoxamine 5'-phosphate + ADP + H(+) [RHEA:25104]
  Cofactors: Mg(2+)
  Evidence for the pathway: by sequence model

Sub-pathway: pyridoxal 5'-phosphate from pyridoxine 5'-phosphate
Step 1 of 1: Pyridoxine/pyridoxamine 5'-phosphate oxidase, gene pdxH (SCH_1466), UniProt Q57PI9, EC 1.4.3.5
  pyridoxamine 5'-phosphate + O2 + H2O = pyridoxal 5'-phosphate + H2O2 + NH4(+) [RHEA:15817]
  pyridoxine 5'-phosphate + O2 = pyridoxal 5'-phosphate + H2O2 [RHEA:15149]
  Cofactors: FMN
  Function: Catalyzes the oxidation of either pyridoxine 5'-phosphate (PNP) or pyridoxamine 5'-phosphate (PMP) into pyridoxal 5'-phosphate (PLP).
  Evidence for the pathway: by sequence model
